CellML model, repository pypi-data/pypi-mirror-349: Alternans and spiral breakup in a human ventricular tissue model

Publication: PMID 16565318

This is the EPICARDIAL CELL VARIANT of the model. This model was created by Penny Noble of Oxford University and is known to read in COR and PCEnv. A stimulus protocol has been added that allows the model to simulate multiple action potentials at 1Hz.
ABSTRACT: Ventricular fibrillation (VF) is one of the main causes of death in the Western world. According to one hypothesis, the chaotic excitation dynamics during VF are the result of dynamical instabilities in action potential duration (APD) the occurrence of which requires that the slope of the APD restitution curve exceeds 1. Other factors such as electrotonic coupling and cardiac memory also determine whether these instabilities can develop. In this paper we study the conditions for alternans and spiral breakup in human cardiac tissue. Therefore, we develop a new version of our human ventricular cell model, which is based on recent experimental measurements of human APD restitution and includes a more extensive description of intracellular calcium dynamics. We apply this model to study the conditions for electrical instability in single cells, for reentrant waves in a ring of cells, and for reentry in two-dimensional sheets of ventricular tissue. We show that an important determinant for the onset of instability is the recovery dynamics of the fast sodium current. Slower sodium current recovery leads to longer periods of spiral wave rotation and more gradual conduction velocity restitution, both of which suppress restitution-mediated instability. As a result, maximum restitution slopes considerably exceeding 1 (up to 1.5) may be necessary for electrical instability to occur. Although slopes necessary for the onset of instabilities found in our study exceed 1, they are within the range of experimentally measured slopes. Therefore, we conclude that steep APD restitution-mediated instability is a potential mechanism for VF in the human heart.
The original paper reference is cited below:
Alternans and spiral breakup in a human ventricular tissue model, K.H.W.J. ten Tusscher, A.V. Panfilov, Sep 2006, American Journal of Physiology, Heart and Circulatory Physiology, 291 3, H1088-1100. PubMed ID: 16565318

Component membrane
  values: V = -85.23 millivolt, R = 8.314 joule per mole kelvin, T = 310 kelvin, F = 96.485 coulomb per millimole, Cm = 185 picoF, V_c = 16404 micrometre3, stim_start = 10 millisecond, stim_period = 1000 millisecond, stim_duration = 1 millisecond, stim_amplitude = -52 picoA per picoF
  i_Stim = {stim_amplitude if time - floor(time / stim_period) * stim_period >= stim_start and time - floor(time / stim_period) * stim_period <= stim_start + stim_duration; otherwise 0}
  d(V)/dtime = -(i_K1 + i_to + i_Kr + i_Ks + i_CaL + i_NaK + i_Na + i_b_Na + i_NaCa + i_b_Ca + i_p_K + i_p_Ca + i_Stim)
Component reversal_potentials
  values: P_kna = 0.03
  E_Na = R * T / F * ln(Na_o / Na_i)
  E_K = R * T / F * ln(K_o / K_i)
  E_Ks = R * T / F * ln((K_o + P_kna * Na_o) / (K_i + P_kna * Na_i))
  E_Ca = 0.5 * R * T / F * ln(Ca_o / Ca_i)
Component inward_rectifier_potassium_current
  values: g_K1 = 5.405 nanoS per picoF
  alpha_K1 = 0.1 / (1 + exp(0.06 * (V - E_K - 200)))
  beta_K1 = (3 * exp(0.0002 * (V - E_K + 100)) + exp(0.1 * (V - E_K - 10))) / (1 + exp((-0.5) * (V - E_K)))
  xK1_inf = alpha_K1 / (alpha_K1 + beta_K1)
  i_K1 = g_K1 * xK1_inf * sqrt(K_o / 5.4) * (V - E_K)
Component rapid_time_dependent_potassium_current
  values: g_Kr = 0.153 nanoS per picoF
  i_Kr = g_Kr * sqrt(K_o / 5.4) * Xr1 * Xr2 * (V - E_K)
Component rapid_time_dependent_potassium_current_Xr1_gate
  values: Xr1 = 0.00621
  xr1_inf = 1 / (1 + exp((-26 - V) / 7))
  alpha_xr1 = 450 / (1 + exp((-45 - V) / 10))
  beta_xr1 = 6 / (1 + exp((V + 30) / 11.5))
  tau_xr1 = 1 * alpha_xr1 * beta_xr1
  d(Xr1)/dtime = (xr1_inf - Xr1) / tau_xr1
Component rapid_time_dependent_potassium_current_Xr2_gate
  values: Xr2 = 0.4712
  xr2_inf = 1 / (1 + exp((V + 88) / 24))
  alpha_xr2 = 3 / (1 + exp((-60 - V) / 20))
  beta_xr2 = 1.12 / (1 + exp((V - 60) / 20))
  tau_xr2 = 1 * alpha_xr2 * beta_xr2
  d(Xr2)/dtime = (xr2_inf - Xr2) / tau_xr2
Component slow_time_dependent_potassium_current
  values: g_Ks = 0.392 nanoS per picoF
  i_Ks = g_Ks * Xs^2 * (V - E_Ks)
Component slow_time_dependent_potassium_current_Xs_gate
  values: Xs = 0.0095
  xs_inf = 1 / (1 + exp((-5 - V) / 14))
  alpha_xs = 1400 / sqrt(1 + exp((5 - V) / 6))
  beta_xs = 1 / (1 + exp((V - 35) / 15))
  tau_xs = 1 * alpha_xs * beta_xs + 80
  d(Xs)/dtime = (xs_inf - Xs) / tau_xs
Component fast_sodium_current
  values: g_Na = 14.838 nanoS per picoF
  i_Na = g_Na * m^3 * h * j * (V - E_Na)
Component fast_sodium_current_m_gate
  values: m = 0.00172
  m_inf = 1 / (1 + exp((-56.86 - V) / 9.03))^2
  alpha_m = 1 / (1 + exp((-60 - V) / 5))
  beta_m = 0.1 / (1 + exp((V + 35) / 5)) + 0.1 / (1 + exp((V - 50) / 200))
  tau_m = 1 * alpha_m * beta_m
  d(m)/dtime = (m_inf - m) / tau_m
Component fast_sodium_current_h_gate
  values: h = 0.7444
  h_inf = 1 / (1 + exp((V + 71.55) / 7.43))^2
  alpha_h = {0.057 * exp((-(V + 80)) / 6.8) if V < -40; otherwise 0}
  beta_h = {2.7 * exp(0.079 * V) + 310000 * exp(0.3485 * V) if V < -40; otherwise 0.77 / (0.13 * (1 + exp((V + 10.66) / (-11.1))))}
  tau_h = 1 / (alpha_h + beta_h)
  d(h)/dtime = (h_inf - h) / tau_h
Component fast_sodium_current_j_gate
  values: j = 0.7045
  j_inf = 1 / (1 + exp((V + 71.55) / 7.43))^2
  alpha_j = {((-25428) * exp(0.2444 * V) - 6.948e-06 * exp((-0.04391) * V)) * (V + 37.78) / 1 / (1 + exp(0.311 * (V + 79.23))) if V < -40; otherwise 0}
  beta_j = {0.02424 * exp((-0.01052) * V) / (1 + exp((-0.1378) * (V + 40.14))) if V < -40; otherwise 0.6 * exp(0.057 * V) / (1 + exp((-0.1) * (V + 32)))}
  tau_j = 1 / (alpha_j + beta_j)
  d(j)/dtime = (j_inf - j) / tau_j
Component sodium_background_current
  values: g_bna = 0.00029 nanoS per picoF
  i_b_Na = g_bna * (V - E_Na)
Component L_type_Ca_current
  values: g_CaL = 0.0398 litre per farad second
  i_CaL = g_CaL * d * f * f2 * fCass * 4 * (V - 15) * F^2 / (R * T) * (0.25 * Ca_ss * exp(2 * (V - 15) * F / (R * T)) - Ca_o) / (exp(2 * (V - 15) * F / (R * T)) - 1)
Component L_type_Ca_current_d_gate
  values: d = 3.373e-05
  d_inf = 1 / (1 + exp((-8 - V) / 7.5))
  alpha_d = 1.4 / (1 + exp((-35 - V) / 13)) + 0.25
  beta_d = 1.4 / (1 + exp((V + 5) / 5))
  gamma_d = 1 / (1 + exp((50 - V) / 20))
  tau_d = 1 * alpha_d * beta_d + gamma_d
  d(d)/dtime = (d_inf - d) / tau_d
Component L_type_Ca_current_f_gate
  values: f = 0.7888
  f_inf = 1 / (1 + exp((V + 20) / 7))
  tau_f = 1102.5 * exp((-(V + 27)^2) / 225) + 200 / (1 + exp((13 - V) / 10)) + 180 / (1 + exp((V + 30) / 10)) + 20
  d(f)/dtime = (f_inf - f) / tau_f
Component L_type_Ca_current_f2_gate
  values: f2 = 0.9755
  f2_inf = 0.67 / (1 + exp((V + 35) / 7)) + 0.33
  tau_f2 = 562 * exp((-(V + 27)^2) / 240) + 31 / (1 + exp((25 - V) / 10)) + 80 / (1 + exp((V + 30) / 10))
  d(f2)/dtime = (f2_inf - f2) / tau_f2
Component L_type_Ca_current_fCass_gate
  values: fCass = 0.9953
  fCass_inf = 0.6 / (1 + (Ca_ss / 0.05)^2) + 0.4
  tau_fCass = 80 / (1 + (Ca_ss / 0.05)^2) + 2
  d(fCass)/dtime = (fCass_inf - fCass) / tau_fCass
Component calcium_background_current
  values: g_bca = 0.000592 nanoS per picoF
  i_b_Ca = g_bca * (V - E_Ca)
Component transient_outward_current
  values: g_to = 0.294 nanoS per picoF
  i_to = g_to * r * s * (V - E_K)
Component transient_outward_current_s_gate
  values: s = 0.999998
  s_inf = 1 / (1 + exp((V + 20) / 5))
  tau_s = 85 * exp((-(V + 45)^2) / 320) + 5 / (1 + exp((V - 20) / 5)) + 3
  d(s)/dtime = (s_inf - s) / tau_s
Component transient_outward_current_r_gate
  values: r = 2.42e-08
  r_inf = 1 / (1 + exp((20 - V) / 6))
  tau_r = 9.5 * exp((-(V + 40)^2) / 1800) + 0.8
  d(r)/dtime = (r_inf - r) / tau_r
Component sodium_potassium_pump_current
  values: P_NaK = 2.724 picoA per picoF, K_mk = 1 millimolar, K_mNa = 40 millimolar
  i_NaK = P_NaK * K_o / (K_o + K_mk) * Na_i / (Na_i + K_mNa) / (1 + 0.1245 * exp((-0.1) * V * F / (R * T)) + 0.0353 * exp((-V) * F / (R * T)))
Component sodium_calcium_exchanger_current
  values: K_NaCa = 1000 picoA per picoF, K_sat = 0.1, alpha = 2.5, gamma = 0.35, Km_Ca = 1.38 millimolar, Km_Nai = 87.5 millimolar
  i_NaCa = K_NaCa * (exp(gamma * V * F / (R * T)) * Na_i^3 * Ca_o - exp((gamma - 1) * V * F / (R * T)) * Na_o^3 * Ca_i * alpha) / ((Km_Nai^3 + Na_o^3) * (Km_Ca + Ca_o) * (1 + K_sat * exp((gamma - 1) * V * F / (R * T))))
Component calcium_pump_current
  values: g_pCa = 0.1238 picoA per picoF, K_pCa = 0.0005 millimolar
  i_p_Ca = g_pCa * Ca_i / (Ca_i + K_pCa)
Component potassium_pump_current
  values: g_pK = 0.0146 nanoS per picoF
  i_p_K = g_pK * (V - E_K) / (1 + exp((25 - V) / 5.98))
Component calcium_dynamics
  values: Ca_i = 0.000126 millimolar, Ca_o = 2 millimolar, Ca_SR = 3.64 millimolar, Ca_ss = 0.00036 millimolar, R_prime = 0.9073, k1_prime = 0.15 per millimolar2 per millisecond, k2_prime = 0.045 per millimolar per millisecond, k3 = 0.06 per millisecond, k4 = 0.005 per millisecond, EC = 1.5 millimolar, max_sr = 2.5, min_sr = 1, V_rel = 0.102 per millisecond, V_xfer = 0.0038 per millisecond, K_up = 0.00025 millimolar, V_leak = 0.00036 per millisecond, Vmax_up = 0.006375 millimolar per millisecond, Buf_c = 0.2 millimolar, K_buf_c = 0.001 millimolar, Buf_sr = 10 millimolar, K_buf_sr = 0.3 millimolar, Buf_ss = 0.4 millimolar, K_buf_ss = 0.00025 millimolar, V_sr = 1094 micrometre3, V_ss = 54.68 micrometre3
  i_rel = V_rel * O * (Ca_SR - Ca_ss)
  i_up = Vmax_up / (1 + K_up^2 / Ca_i^2)
  i_leak = V_leak * (Ca_SR - Ca_i)
  i_xfer = V_xfer * (Ca_ss - Ca_i)
  O = k1 * Ca_ss^2 * R_prime / (k3 + k1 * Ca_ss^2)
  d(R_prime)/dtime = (-k2) * Ca_ss * R_prime + k4 * (1 - R_prime)
  k1 = k1_prime / kcasr
  k2 = k2_prime * kcasr
  kcasr = max_sr - (max_sr - min_sr) / (1 + (EC / Ca_SR)^2)
  ddt_Ca_i_total = (-(i_b_Ca + i_p_Ca - 2 * i_NaCa)) * Cm / (2 * V_c * F) + (i_leak - i_up) * V_sr / V_c + i_xfer
  ddt_Ca_sr_total = i_up - (i_rel + i_leak)
  ddt_Ca_ss_total = (-i_CaL) * Cm / (2 * V_ss * F) + i_rel * V_sr / V_ss - i_xfer * V_c / V_ss
  f_JCa_i_free = 1 / (1 + Buf_c * K_buf_c / (Ca_i + K_buf_c)^2)
  f_JCa_sr_free = 1 / (1 + Buf_sr * K_buf_sr / (Ca_SR + K_buf_sr)^2)
  f_JCa_ss_free = 1 / (1 + Buf_ss * K_buf_ss / (Ca_ss + K_buf_ss)^2)
  d(Ca_i)/dtime = ddt_Ca_i_total * f_JCa_i_free
  d(Ca_SR)/dtime = ddt_Ca_sr_total * f_JCa_sr_free
  d(Ca_ss)/dtime = ddt_Ca_ss_total * f_JCa_ss_free
Component sodium_dynamics
  values: Na_i = 8.604 millimolar, Na_o = 140 millimolar
  d(Na_i)/dtime = (-(i_Na + i_b_Na + 3 * i_NaK + 3 * i_NaCa)) / (V_c * F) * Cm
Component potassium_dynamics
  values: K_i = 136.89 millimolar, K_o = 5.4 millimolar
  d(K_i)/dtime = (-(i_K1 + i_to + i_Kr + i_Ks + i_p_K + i_Stim - 2 * i_NaK)) / (V_c * F) * Cm